# mtrA regulon

Organism: Mycobacterium tuberculosis H37Rv
Source: Abasy Atlas

Targets (77):
- Rv3717, hypothetical protein: weak evidence
- lprO, lipoprotein LprO: weak evidence
- lprJ, lipoprotein LprJ: weak evidence
- Rv1268c, hypothetical protein: weak evidence
- Rv0130, 3-hydroxyl-thioester dehydratase: weak evidence
- Rv2525c, hypothetical protein: weak evidence
- Rv1883c, hypothetical protein: weak evidence
- celA2a: weak evidence
- pimE, polyprenol-phosphate-mannose-dependent alpha-(1-2)-phosphatidylinositol pentamannoside mannosyltransferase: weak evidence
- fabD, malonyl CoA-acyl carrier protein transacylase: weak evidence
- Rv3277, transmembrane protein: weak evidence
- Rv0653c, transcriptional regulator: weak evidence
- nirB, nitrite reductase large subunit NirB: weak evidence
- purK, N5-carboxyaminoimidazole ribonucleotide synthase: weak evidence
- Rv1754c, hypothetical protein: weak evidence
- Rv3675, membrane protein: weak evidence
- Rv2722, hypothetical protein: weak evidence
- ppe61, PPE family protein PPE61: weak evidence
- Rv0822c, hypothetical protein: weak evidence
- ripA, peptidoglycan endopeptidase RipA: weak evidence
- mazE1, antitoxin MazE1: weak evidence
- Rv2884, transcriptional regulator: weak evidence
- Rv1772, hypothetical protein: weak evidence
- Rv0320, hypothetical protein: weak evidence
- lipP, esterase/lipase LipP: weak evidence
- mtc28, proline-rich protein: weak evidence
- Rv0950c, hypothetical protein: weak evidence
- fbpC, diacylglycerol acyltransferase/mycolyltransferase Ag85C: weak evidence
- Rv2723, integral membrane protein: weak evidence
- Rv3241c, hypothetical protein: weak evidence
- Rv0188, transmembrane protein: weak evidence
- Rv3716c, hypothetical protein: weak evidence
- trmB, tRNA (guanine-N(7)-)-methyltransferase: weak evidence
- Rv0309, hypothetical protein: weak evidence
- Rv1523, methyltransferase: weak evidence
- Rv0996, transmembrane protein: weak evidence
- ppe38, PPE family protein PPE38: weak evidence
- lipX, lipase LipX: weak evidence
- tig, trigger factor: weak evidence
- Rv0209, hypothetical protein: weak evidence
- Rv1116, hypothetical protein: weak evidence
- Rv2293c, hypothetical protein: weak evidence
- umaA, mycolic acid synthase UmaA: weak evidence
- PE_PGRS38, PE-PGRS family protein PE_PGRS38: weak evidence
- mtrA, two component DNA-binding response regulator MtrA: weak evidence
- fbpB, diacylglycerol acyltransferase/mycolyltransferase Ag85B: weak evidence
- mtrB, two component sensory histidine kinase MtrB: weak evidence
- whiB4, transcriptional regulator WhiB4: weak evidence
- ctpD, cobalt/nickel-exporting P-type ATPase: weak evidence
- Rv1004c, membrane protein: weak evidence
- nth, endonuclease III: weak evidence
- Rv1815, hypothetical protein: weak evidence
- leuS, leucine--tRNA ligase: weak evidence
- Rv3645, transmembrane protein: weak evidence
- hpx, non-heme haloperoxidase Hpx: weak evidence
- mshB, 1D-myo-inositol 2-acetamido-2-deoxy-alpha-D-glucopyranoside deacetylase: weak evidence
- gmhA, phosphoheptose isomerase: weak evidence
- mmaA3, methoxy mycolic acid synthase MmaA3: weak evidence
- rpfC, resuscitation-promoting factor RpfC: weak evidence
- PPE35, PPE family protein PPE35: weak evidence
- Rv1987, chitinase: weak evidence
- Rv1158c, hypothetical protein: weak evidence
- Rv1433, hypothetical protein: weak evidence
- vapB21, antitoxin VapB21: weak evidence
- mazF1, toxin MazF1: weak evidence
- mmpL12, transmembrane transport protein MmpL12: weak evidence
- Rv3354, hypothetical protein: weak evidence
- Rv0654, carotenoid cleavage oxygenase: weak evidence
- erp, cell surface protein: weak evidence
- PE19, PE family protein PE19: weak evidence
- PPE53, PPE family protein PPE53: weak evidence
- ldtA, L,D-transpeptidase LdtA: weak evidence
- rpfB, resuscitation-promoting factor RpfB: weak evidence
- katG, catalase-peroxidase: weak evidence
- Rv2864c, penicillin-binding lipoprotein: weak evidence
- carD, RNA polymerase-binding transcription factor CarD: weak evidence
- crp, cAMP receptor protein: weak evidence

Regulator gene: two component DNA-binding response regulator MtrA
